Reaction: Menaquinol 8 (MNXM1368769) + Ferredoxin (reduced form 4:2) (MNXM145542) + 4 Lipoyl carrier protein LarG (MNXM147500) + 2 NADPH (MNXM738702) = MK-8 (MNXM1370053) + Ferredoxin (oxidized form 4:2) (MNXM145541) + 4 Dihydrolipoyl carrier protein LarG (MNXM147469) + 2 NADP(+) (MNXM5)
Not balanced or not checked.
Compounds:
- Menaquinol 8 (MNXM1368769; biggM:mql8), C51H74O2, charge 0, SMILES CC(C)=CCCC(C)=CCCC(C)=CCCC(C)=CCCC(C)=CCCC(C)=CCCC(C)=CCCC(C)=CCC1=C(O)C2=C(C=CC=C2)C(O)=C1C
- Ferredoxin (reduced form 4:2) (MNXM145542; biggM:fdxr_42)
- Lipoyl carrier protein LarG (MNXM147500; biggM:lplarg)
- NADPH (MNXM738702; chebi:57783), C21H26N7O17P3, charge -4, SMILES NC(=O)C1=CN([C@@H]2O[C@H](COP(=O)([O-])OP(=O)([O-])OC[C@H]3O[C@@H](N4C=NC5=C4N=CN=C5N)[C@H](OP(=O)([O-])[O-])[C@@H]3O)[C@@H](O)[C@H]2O)C=CC1
- MK-8 (MNXM1370053; chebi:205208), C51H72O2, charge 0, SMILES CC(C)=CCCC(C)=CCCC(C)=CCCC(C)=CCCC(C)=CCCC(C)=CCCC(C)=CCCC(C)=CCC1=C(C)C(=O)C2=C(C=CC=C2)C1=O
- Ferredoxin (oxidized form 4:2) (MNXM145541; biggM:fdxo_42)
- Dihydrolipoyl carrier protein LarG (MNXM147469; biggM:dhlplarg)
- NADP(+) (MNXM5; chebi:58349), C21H25N7O17P3, charge -3, SMILES NC(=O)C1=CC=C[N+]([C@@H]2O[C@H](COP(=O)([O-])OP(=O)([O-])OC[C@H]3O[C@@H](N4C=NC5=C4N=CN=C5N)[C@H](OP(=O)([O-])[O-])[C@@H]3O)[C@@H](O)[C@H]2O)=C1

The same reaction in each source database:
- BiGG: Menaquinone 8 + 2 Nicotinamide adenine dinucleotide phosphate + 4 Dihydrolipoyl carrier protein LarG + Ferredoxin (oxidized form 4:2) = 4 H+ + Menaquinol 8 + 2 Nicotinamide adenine dinucleotide phosphate - reduced + Ferredoxin (reduced form 4:2) + 4 Lipoyl carrier protein LarG

Names: Heterodisulfide reductase (Geobacter)

Source identifiers: BiGG HDR3
MetaNetX MNXR100589
